MNXR118984: reaction in the MetaNetX namespace

Reaction: CO2 + beta-rhodomycinone + Acceptor + H2O = 15-demethoxy-epsilon-rhodomycinone + a reduced two electron carrier + O2
Not balanced or not checked.

The same reaction in each source database:
- MetaCyc RXN-14867: 15-demethoxy-epsilon-rhodomycinone + dioxygen + a reduced two electron carrier + H+ => beta-rhodomycinone + H2O + CO2 + an oxidized electron carrier
- ModelSEED rxn42528: O2 + H+ + Donor-H2 + 15-demethoxy-epsilon-rhodomycinone = H2O + CO2 + Acceptor + beta-rhodomycinone
